Reactions of EC class 1.20.99 outside named pathways (BKMS-react)

1. arsenite + cytochrome c-551 = arsenate + reduced cytochrome c-551
   enzyme: arsenate reductase (donor) (EC 1.20.99.1)
   note: natural substrates
   ids: BRENDA BS375059
2. arsenite + cytochrome c + H2O = arsenate + reduced cytochrome c
   enzyme: arsenate reductase (donor) (EC 1.20.99.1)
   note: natural substrates, protein
   ids: BRENDA BS375058